Inka1 (MGI:MGI:1915426)
Organism: Mus musculus
Type: Gene Ontology causal activity model

Annotated activities:
- Inka1 acts causally upstream of or within neural tube development [mutant phenotype: PMID 20175189]